13S condensin complex

Organism: Homo sapiens

Subunits:
Condensin complex subunit 1 (NCAPD2, UniProt Q15021). Regulatory subunit of the condensin complex, a complex required for conversion of interphase chromatin into mitotic-like condense chromosomes. The condensin complex probably introduces positive supercoils into relaxed DNA in the presence of type I topoisomerases and converts nicked DNA into positive knotted forms in the presence of type II topoisomerases. May target the condensin complex to DNA via its C-terminal domain.
Condensin complex subunit 3 (NCAPG, UniProt Q9BPX3). Regulatory subunit of the condensin complex, a complex required for conversion of interphase chromatin into mitotic-like condense chromosomes. The condensin complex probably introduces positive supercoils into relaxed DNA in the presence of type I topoisomerases and converts nicked DNA into positive knotted forms in the presence of type II topoisomerases.
Condensin complex subunit 2 (NCAPH, UniProt Q15003). Regulatory subunit of the condensin complex, a complex required for conversion of interphase chromatin into mitotic-like condense chromosomes. The condensin complex probably introduces positive supercoils into relaxed DNA in the presence of type I topoisomerases and converts nicked DNA into positive knotted forms in the presence of type II topoisomerases.
Structural maintenance of chromosomes protein 2 (SMC2, UniProt O95347). Central component of the condensin complex, a complex required for conversion of interphase chromatin into mitotic-like condense chromosomes. The condensin complex probably introduces positive supercoils into relaxed DNA in the presence of type I topoisomerases and converts nicked DNA into positive knotted forms in the presence of type II topoisomerases.
Structural maintenance of chromosomes protein 4 (SMC4, UniProt Q9NTJ3). Central component of the condensin complex, a complex required for conversion of interphase chromatin into mitotic-like condense chromosomes. The condensin complex probably introduces positive supercoils into relaxed DNA in the presence of type I topoisomerases and converts nicked DNA into positive knotted forms in the presence of type II topoisomerases.